# 1,3-Dibenzyltetramethyldisiloxane
KEGG compound C14252

## Properties
Formula: C18H26OSi2
Exact mass: 314.1522
Mol weight: 314.57

## Cross-references
CAS: 1833-27-8
PubChem: 7847062
NIKKAJI: J199.649E
